Caption: A proposed model for the TOR pathway and JH in regulating Vg synthesis responding to AAs stimulation. After feeding with normal diet, free AAs concentrations in the hemolymph are increased, the expression levels of the TOR pathway genes are elevated and S6K phosphorylation in the fat body is up-regulated. The activated TOR pathway works through some brain factors, like allatotropin, to induce JH biosynthesis in the corpora allata, and JH, in turn, activates expression of Vg gene in the fat body. Thus, the TOR pathway induces JH biosynthesis that, in turn, regulates AA-mediated vitellogenesis. JHAMT: juvenile hormone acid methyltransferase.
Paper: TOR Pathway-Mediated Juvenile Hormone Synthesis Regulates Nutrient-Dependent Female Reproduction in Nilaparvata lugens (Stål). Kai Lu, et al. Int J Mol Sci. 2016 Apr;17(4):438. PMC4848894, F7
Pathway figure: A proposed model for the TOR pathway and JH in regulating Vg synthesis responding to AAs stimulation
